EC 1.5.98.2: 5,10-methylenetetrahydromethanopterin reductase (BRENDA)
Synonyms: 5,10-methylene-H4MPT reductase, coenzyme F420-dependent N5,N10-methenyltetrahydromethanopterin reductase, H(2)-dependent methylene-H(4)MPT dehydrogenase, H(2)-forming N(5),N(10)-methylenetetrahydromethanopterin dehydrogenase, H2-dependent methylenetetrahydromethanopterin dehydrogenase, Hmd, MK0524, MTBMA_c03270, N5,N10-methylenetetrahydromethanopterin reductase, N5,N10-methylenetetrahydromethanopterin reductase (coenzyme F420-dependent), N5,N10-methylenetetrahydromethanopterin:coenzyme-F420 oxidoreductase
BRENDA pathways: methanogenesis from CO2
KEGG pathways: Methane metabolism; Microbial metabolism in diverse environments
MetaCyc pathways: methanogenesis from H2 and CO2; methoxylated aromatic compound degradation II; reductive acetyl coenzyme A pathway II (autotrophic methanogens)

Protein:
- Methanothermobacter thermautotrophicus, Methanothermobacter thermautotrophicus Marburg / DSM 2133, Methanosarcina barkeri, Methanopyrus kandleri, Archaeoglobus fulgidus, Methanococcus maripaludis, Archaeoglobus lithotrophicus, Archaeoglobus lithotrophicus TF-2, Archaeoglobus profundus, Archaeoglobus profundus DSM 5631, Methanocaldococcus jannaschii [Ma 1990a, te Brommelstroet 1991, Rospert 1991, Kunow 1993, Vaupel 1995, Ma 1990b, Nolling 1995, Shima 2000, Hendrickson 2008, Vornolt 1995, Ma 1991, Miller 2017]
- chemolithoautotrophic; Ferroglobus placidus, Ferroglobus placidus DSM 10642 [Vorholt 1997]
- strain delta H; Methanothermobacter thermautotrophicus [te Brommelstroet 1990]
- mer (Q50744); Methanothermobacter marburgensis, Methanothermobacter marburgensis DSM 2133 [Ma 1991]
- mer (Q8TXY4); Methanopyrus kandleri, Methanopyrus kandleri DSM 6324 [Ma 1991]

Reaction and mechanism:
- 5-methyltetrahydromethanopterin + oxidized coenzyme F420 = 5,10-methylenetetrahydromethanopterin + reduced coenzyme F420 (stereochemistry); Archaeoglobus fulgidus [Kunow 1993]

Natural substrates and products:
- 5,10-methylenetetrahydromethanopterin + reduced coenzyme F420 -> 5-methyltetrahydromethanopterin + oxidized coenzyme F420 (the enzyme is involved in methanogenesis from CO2); Methanosarcina barkeri [Ma 1991]
- N5,N10-methylenetetrahydromethanopterin + reduced coenzyme F420 -> 5-methyl-5,6,7,8-tetrahydromethanopterin + oxidized coenzyme F420 (the enzyme is involved in methanogenesis from CO2); Methanopyrus kandleri, Methanothermobacter marburgensis, Methanopyrus kandleri DSM 6324, Methanothermobacter marburgensis DSM 2133 [Ma 1991]
- N5,N10-methylenetetrahydromethanopterin + reduced coenzyme F420 <=> 5-methyl-5,6,7,8-tetrahydromethanopterin + coenzyme F420; Methanothermobacter thermautotrophicus, Methanothermobacter thermautotrophicus Marburg / DSM 2133, Methanosarcina barkeri [Ma 1990a, te Brommelstroet 1991, te Brommelstroet 1990, Vaupel 1995]

Substrates and products:
- 5,10-methylenetetrahydromethanopterin + reduced coenzyme F420 -> 5-methyltetrahydromethanopterin + oxidized coenzyme F420; Methanosarcina barkeri [Ma 1991]
- 5,10-methylenetetrahydromethanopterin + reduced coenzyme F420 -> 5-methyltetrahydromethanopterin + oxidized coenzyme F420 (the reductase is specific for reduced coenzyme F420 as electron donor. NADH, NADPH or reduced dyes can not substitute for the 5-deazaflavin); Methanopyrus kandleri, Methanopyrus kandleri DSM 6324 [Ma 1991]
- N5,N10-methylenetetrahydromethanopterin + reduced coenzyme F420 -> 5-methyl-5,6,7,8-tetrahydromethanopterin + coenzyme F420; Methanococcus maripaludis [Hendrickson 2008]
- N5,N10-methylenetetrahydromethanopterin + reduced coenzyme F420 -> 5-methyl-5,6,7,8-tetrahydromethanopterin + oxidized coenzyme F420; Methanothermobacter marburgensis, Methanothermobacter marburgensis DSM 2133 [Ma 1991]
- N5,N10-methylenetetrahydromethanopterin + reduced coenzyme F420 -> 5-methyl-5,6,7,8-tetrahydromethanopterin + oxidized coenzyme F420 (the enzyme is specific for reduced coenzyme F420. Ternary complex mechanism); Methanopyrus kandleri, Methanopyrus kandleri DSM 6324 [Ma 1991]
- N5,N10-methylenetetrahydromethanopterin + reduced coenzyme F420 <=> 5-methyl-5,6,7,8-tetrahydromethanopterin + coenzyme F420; Methanopyrus kandleri, Archaeoglobus fulgidus, Methanothermobacter thermautotrophicus, Methanothermobacter thermautotrophicus Marburg / DSM 2133 [Rospert 1991, Kunow 1993, Ma 1990b, Nolling 1995, Shima 2000]
- recombinantly overexpressed Mer is able to use NADPH and methylglyoxal to produce lactaldehyde, reaction of EC 1.1.1.283. Mer does not catalyze the reduction of methylglyoxal to lactaldehyde in the presence of reduced Fo, the precursor of cofactor F420; products: (not stated); Methanocaldococcus jannaschii [Miller 2017]

Cofactors:
- coenzyme F420; Methanococcus maripaludis [Hendrickson 2008]

Activators (+):
- phosphate (maximal stimulation (100fold) at 2.5 M. Sodium-, potassium-, and ammonium salts of phosphate are equally effective); Methanopyrus kandleri [Ma 1991]
- phosphate (maximal stimulation (5-6fold) at 1 M. Sodium-, potassium-, and ammonium salts of phosphate are equally effective); Methanothermobacter marburgensis [Ma 1991]
- phosphate (maximal stimulation at 2.5 M. Sodium-, potassium-, and ammonium salts are equally effective); Methanopyrus kandleri [Ma 1991]
- sulfate (maximal stimulation (100fold) at 2.2 M. Sodium-, potassium-, and ammonium salts of sulfate are equally effective); Methanopyrus kandleri [Ma 1991]
- sulfate (maximal stimulation (5-6fold) at 1 M. Sodium-, potassium-, and ammonium salts of sulfate are equally effective); Methanothermobacter marburgensis [Ma 1991]
- sulfate (maximal stimulation at 2.2 M. Sodium-, potassium-, and ammonium salts are equally effective); Methanopyrus kandleri [Ma 1991]

Inhibitors (-):
- phosphate; Methanosarcina barkeri [Ma 1991]
- sulfate; Methanosarcina barkeri [Ma 1991]

KM:
- 0.003 mM for reduced coenzyme F420; Methanothermobacter thermautotrophicus [Ma 1990a]
- 0.0037 mM for reduced coenzyme F420 (65°C, pH 6.8); Methanopyrus kandleri [Ma 1991]
- 0.004 mM for reduced coenzyme F420; Methanopyrus kandleri [Rospert 1991]
- 0.004 mM for reduced coenzyme F420 (pH 6.8, 65°C); Methanopyrus kandleri [Ma 1991]
- 0.006 mM for 5,10-methylenetetrahydromethanopterin (pH 6.8, 65°C); Methanopyrus kandleri [Ma 1991]
- 0.006 mM for N5,N10-methylenetetrahydromethanopterin; Methanopyrus kandleri [Rospert 1991]
- 0.006 mM for N5,N10-methylenetetrahydromethanopterin (65°C, pH 6.8); Methanopyrus kandleri [Ma 1991]
- 0.25 mM for N5,N10-methylenetetrahydromethanopterin; Methanosarcina barkeri [te Brommelstroet 1991]
- 0.3 mM for N5,N10-methylenetetrahydromethanopterin; Methanothermobacter thermautotrophicus [Ma 1990a]

kcat:
- 275 s-1 for N5,N10-methylenetetrahydromethanopterin (65°C, pH 6.8); Methanopyrus kandleri [Ma 1991]
- 275 s-1 for reduced coenzyme F420 (65°C, pH 6.8); Methanopyrus kandleri [Ma 1991]

Specific activity:
- 0.01 µmol/min/mg (pH 7.5, 65°C, cell extract); Archaeoglobus profundus [Vornolt 1995]
- 0.06 µmol/min/mg (pH 7.5, 65°C, cell extract); Archaeoglobus lithotrophicus [Vornolt 1995]
- 0.4 µmol/min/mg (pH 7.5, 65°C); Ferroglobus placidus [Vorholt 1997]
- 1 µmol/min/mg (pH 7.5, 65°C, cell extract); Archaeoglobus fulgidus [Vornolt 1995]
- 163 µmol/min/mg; Methanothermobacter thermautotrophicus [Ma 1990a]
- 290 µmol/min/mg; Methanothermobacter thermautotrophicus [Ma 1990a]
- 290 µmol/min/mg (65°C, pH 6.8); Methanopyrus kandleri [Ma 1991]
- 290 µmol/min/mg (pH 6.8, 65°C); Methanopyrus kandleri [Ma 1991]
- 31.5 µmol/min/mg; Methanosarcina barkeri [te Brommelstroet 1991]

Function:
- physiological function (the enzyme is involved in autotrophic CO2 fixation, carbon monoxide dehydrogenase pathway); Archaeoglobus fulgidus, Archaeoglobus lithotrophicus, Archaeoglobus profundus, Ferroglobus placidus [Vornolt 1995, Vorholt 1997]
- physiological function (the enzyme is involved in methanogenesis from CO2); Methanosarcina barkeri, Methanopyrus kandleri, Methanothermobacter marburgensis [Ma 1991]

Localisation:
- cytoplasm; Methanopyrus kandleri [Ma 1991]

Source tissue:
- culture condition:H2/CO2-grown cell; Methanococcus maripaludis [Hendrickson 2008]
- culture condition:H2/sulfate-grown cell; Archaeoglobus fulgidus, Archaeoglobus lithotrophicus, Archaeoglobus profundus [Vornolt 1995]

Subunits:
- x * 38000, SDS-PAGE; Methanopyrus kandleri [Ma 1991]
- hexamer (6 * 38000, SDS-PAGE); Methanosarcina barkeri [te Brommelstroet 1991]
- monomer (1 * 35000, SDS-PAGE); Methanothermobacter thermautotrophicus [te Brommelstroet 1990]
- octamer (8 * 38000, SDS-PAGE); Methanothermobacter thermautotrophicus, Methanopyrus kandleri [Ma 1990a, Ma 1991]
- tetramer (4 * 36000, SDS-PAGE); Methanothermobacter thermautotrophicus [Ma 1990a]

Molecular weight:
- 150000 Da (gel filtration); Methanothermobacter thermautotrophicus [Ma 1990a]
- 300000 Da (gel filtration); Methanothermobacter thermautotrophicus, Methanopyrus kandleri [Ma 1990a, Ma 1991]
- 35000 Da (non denaturing PAGE); Methanothermobacter thermautotrophicus [te Brommelstroet 1990]
- 36000 Da (4 * 36000, SDS-PAGE); Methanothermobacter thermautotrophicus [Ma 1990a]
- 38000 Da (6 * 38000, SDS-PAGE); Methanosarcina barkeri [te Brommelstroet 1991]
- 38000 Da (8 * 38000, SDS-PAGE); Methanothermobacter thermautotrophicus, Methanopyrus kandleri [Ma 1990a, Ma 1991]
- 38000 Da (x * 38000, SDS-PAGE); Methanopyrus kandleri [Ma 1991]

pH optimum:
- 6.5-7; Methanothermobacter thermautotrophicus, Methanopyrus kandleri [Ma 1990a, Ma 1991]
- 6.5-7 (determined at 65°C); Methanopyrus kandleri [Ma 1991]
- 7; Methanothermobacter thermautotrophicus [Ma 1990a]
- 7.5 (assay at); Archaeoglobus fulgidus, Archaeoglobus lithotrophicus, Archaeoglobus profundus, Ferroglobus placidus [Vornolt 1995, Vorholt 1997]

Temperature optimum:
- 65 °C; Methanothermobacter thermautotrophicus, Methanosarcina barkeri, Methanopyrus kandleri [Ma 1990a, te Brommelstroet 1991, Ma 1991]
- 65 °C (assay at); Archaeoglobus fulgidus, Archaeoglobus lithotrophicus, Archaeoglobus profundus, Ferroglobus placidus, Methanopyrus kandleri [Vornolt 1995, Vorholt 1997, Ma 1991]

Thermal stability:
- 90 °C (inactivation after a few min, increased thermostability when salts are added); Methanothermobacter thermautotrophicus [Ma 1990a]
- 90 °C (the enzyme is completely inactivated within a few min when incubated in 100 mM Tris/HCl pH 6.8. The rate of inactivation decreases with increasing potassium phosphate concentrations. At 100 mM potassium phosphate complete thermostability for 60 min is reached); Methanopyrus kandleri [Ma 1991]

Stability:
- efficiency of salts in protecting the reductase from inactivation decreased in the following order: K2HPO4, KCl, (NH4)2SO4, NH4Cl, Na2HPO4, NaCl; Methanopyrus kandleri [Ma 1991]
- is of less importance; Methanopyrus kandleri [Ma 1991]
- salt concentrations between 0.1 M and 1.5 M are required for maximal stability. Potassium salts are more effective than ammonium salts, and the latter more effective than sodium salts in stabilizing the enzyme activity. The anion; Methanopyrus kandleri [Ma 1991]
- thermostability of the reductase is very low in the absence of salts. In their presence, however, the reductase is highly thermostable. Salt concentrations between 0.1 M and 1.5 M are required for maximal stability. Potassium salts prove more effective than ammonium salts; Methanopyrus kandleri [Ma 1991]

Oxidation stability:
- under aerobic conditions at 4°C approximately 20% activity is lost within 24 h. Under anaerobic conditions only 10% activity is lost; Methanopyrus kandleri [Ma 1991]

Cloning:
- overexpression in Escherichia coli; Methanothermobacter thermautotrophicus [Vaupel 1995]

Purification:
- of recombinant enzyme; Methanothermobacter thermautotrophicus [Vaupel 1995]

Names used:
- H2-dependent methylenetetrahydromethanopterin dehydrogenase; Methanococcus maripaludis [Hendrickson 2008]
- Hmd (Hmd and Mtd constitute an alternate pathway for the reduction of F420 with H2 (Hmd-Mtd cycle)); Methanococcus maripaludis [Hendrickson 2008]
- Mer; Methanocaldococcus jannaschii [Miller 2017]
- MK0524 (locus name); Methanopyrus kandleri [Ma 1991]
- MTBMA_c03270 (locus name); Methanothermobacter marburgensis [Ma 1991]
- N5,N10-methylenetetrahydromethanopterin reductase; Methanosarcina barkeri, Methanopyrus kandleri, Methanothermobacter marburgensis [Ma 1991]
- N5,N10-methylenetetrahydromethanopterin reductase (coenzyme F420-dependent); Methanosarcina barkeri, Methanopyrus kandleri, Methanothermobacter marburgensis [Ma 1991]

References:
[Ma 1990a] Ma, K.; Thauer, R.K. Purification and properties of N5,N10-methylenetetrahydromethanopterin reductase from Methanobacterium thermoautotrophicum (strain Marburg) (1990), Eur. J. Biochem., 191, 187-193.
[te Brommelstroet 1991] te Brommelstroet, B.W.; Geerts, W.J.; Keltjens, J.T.; van der Drift, C.; Vogels, G.D. Purification and properties of 5,10-methylenetetrahydromethanopterin dehydrogenase and 5,10-methylenetetrahydromethanopterin reductase, two coenzyme F420-dependent enzymes, from Methanosarcina barkeri (1991), Biochim. Biophys. Acta, 1079, 293-302.
[te Brommelstroet 1990] te Brommelstroet, B.W.; Hensgens, C.M.; Keltjens, J.T.; van der Drift, C.; Vogels, G.D. Purification and properties of 5,10-methylenetetrahydromethanopterin reductase, a coenzyme F420-dependent enzyme, from Methanobacterium thermoautotrophicum strain delta H (1990), J. Biol. Chem., 265, 1852-1857.
[Rospert 1991] Rospert, S.; Breitung, J.; Ma, K.; Schwoerer, B.; Zirngibl, C.; Thauer, R.K.; Linder, D.; Huber, R.; Stetter, K.O. Methyl-coenzyme M reductase and other enzymes involved in methanogenesis from carbon dioxide and hydrogen in the extreme thermophile Methanopyrus kandleri (1991), Arch. Microbiol., 156, 49-55.
[Kunow 1993] Kunow, J.; Schwoerer, B.; Setzke, E.; Thauer, R.K. Si-face stereospecificity at C5 of coenzyme F420 for F420-dependent N5,N10-methylenetetrahydromethanopterin dehydrogenase, F420-dependent N5,N10-methylenetetrahydromethanopterin reductase and F420H2:dimethylnaphthoquinone oxidoreductase (1993), Eur. J. Biochem., 214, 641-646.
[Vaupel 1995] Vaupel, M.; Thauer, R.K. Coenzyme F420-dependent N5,N10-methylenetetrahydromethanopterin reductase (Mer) from Methanobacterium thermoautotrophicum strain Marburg. Cloning, sequencing, transcriptional analysis, and functional expression in Escherichia coli of the mer gene (1995), Eur. J. Biochem., 231, 773-778.
[Ma 1990b] Ma, K.; Thauer, R.K. Single step purification of methylenetetrahydromethanopterin reductase from Methanobacterium thermoautotrophicum by specific binding to blue sepharose CL-6B (1990), FEBS Lett., 268, 59-62.
[Nolling 1995] Nolling, J.; Pihl, T.D.; Reeve, J.N. Cloning, sequencing, and growth phase-dependent transcription of the coenzyme F420-dependent N5,N10-methylenetetrahydromethanopterin reductase-encoding genes from Methanobacterium thermoautotrophicum delta H and Methanopyrus kandleri (1995), J. Bacteriol., 177, 7238-7244.
[Shima 2000] Shima, S.; Warkentin, E.; Grabarse, W.; Sordel, M.; Wicke, M.; Thauer, R.K.; Ermler, U. Structure of coenzyme F(420) dependent methylenetetrahydromethanopterin reductase from two methanogenic archaea (2000), J. Mol. Biol., 300, 935-950.
[Hendrickson 2008] Hendrickson, E.L.; Leigh, J.A. Roles of coenzyme F420-reducing hydrogenases and hydrogen- and F420-dependent methylenetetrahydromethanopterin dehydrogenases in reduction of F420 and production of hydrogen during methanogenesis (2008), J. Bacteriol., 190, 4818-4821.
[Vornolt 1995] Vornolt, J.; Kunow, J.; Stetter, K.; Thauer, R. Enzymes and coenzymes of the carbon monoxide dehydrogenase pathway for autotrophic CO2 fixation in Archaeoglobus lithotrophicus and the lack of carbon monoxide dehydrogenase in the heterotrophic A. profundus (1995), Arch. Microbiol., 163, 112-118.
[Vorholt 1997] Vorholt, J.A.; Hafenbradl, D.; Stetter, K.O.; Thauer, R.K. Pathways of autotrophic CO2 fixation and of dissimilatory nitrate reduction to N2O in Ferroglobus placidus (1997), Arch. Microbiol., 167, 19-23.
[Ma 1991] Ma, K.; Linder, D.; Stetter, K.O.; Thauer, R.K. Purification and properties of N5,N10-methylenetetrahydromethanopterin reductase (coenzyme F420-dependent) from the extreme thermophile Methanopyrus kandleri (1991), Arch. Microbiol., 155, 593-600.
[Miller 2017] Miller, D.; Ruhlin, M.; Ray, W.; Xu, H.; White, R. N5,N10-methylenetetrahydromethanopterin reductase from Methanocaldococcus jannaschii also serves as a methylglyoxal reductase (2017), FEBS Lett., 591, 2269-2278 .